Organism: Homo sapiens
Source: DisGeNet, disease

Members (11):
1. ABCA12, ALOX12B, ALOXE3, CERS3, CYP4F22, LIPN, NIPAL4, PNPLA1, SDR9C7, SULT2B1, TGM1

Category: Congenital Nonbullous Ichthyosiform Erythroderma